A pathway curated in 13 organisms.

Members:
- Polyisoprenyl-teichoic acid--peptidoglycan teichoic acid transferase TagU (EC 2.7.8.-), 12 proteins
- Mannose-1-phosphate guanylyltransferase (EC 2.7.7.13), 1 protein: alpha-D-mannose 1-phosphate + GTP + H(+) = GDP-alpha-D-mannose + diphosphate
- Polyisoprenyl-teichoic acid--peptidoglycan teichoic acid transferase TagT (EC 2.7.8.-), 1 protein
- Polyisoprenyl-teichoic acid--peptidoglycan teichoic acid transferase TagV (EC 2.7.8.-), 1 protein

Pathway: Cell wall biogenesis.
